Isopentenyl diphosphate biosynthesis via DXP pathway in Alcanivorax borkumensis (strain ATCC 700651 / DSM 11573 / NCIMB 13689 / SK2)

Class: Isoprenoid biosynthesis

Sub-pathway: isopentenyl diphosphate from 1-deoxy-D-xylulose 5-phosphate
Step 3 of 6: 4-diphosphocytidyl-2-C-methyl-D-erythritol kinase, gene ispE (ABO_0519), UniProt Q0VS81, EC 2.7.1.148
  4-CDP-2-C-methyl-D-erythritol + ATP = 4-CDP-2-C-methyl-D-erythritol 2-phosphate + ADP + H(+) [RHEA:18437]
  Evidence for the pathway: by sequence model
Step 4 of 6: 2-C-methyl-D-erythritol 2,4-cyclodiphosphate synthase, gene ispF (ABO_1167), UniProt Q0VQD3, EC 4.6.1.12
  4-CDP-2-C-methyl-D-erythritol 2-phosphate = 2-C-methyl-D-erythritol 2,4-cyclic diphosphate + CMP [RHEA:23864]
  Cofactors: a divalent metal cation
  Evidence for the pathway: by sequence model
Step 5 of 6: 4-hydroxy-3-methylbut-2-en-1-yl diphosphate synthase (flavodoxin), gene ispG (ABO_1860), UniProt Q0VNE0, EC 1.17.7.3
  (2E)-4-hydroxy-3-methylbut-2-enyl diphosphate + oxidized [flavodoxin] + H2O + 2 H(+) = 2-C-methyl-D-erythritol 2,4-cyclic diphosphate + reduced [flavodoxin] [RHEA:43604]
  Cofactors: [4Fe-4S] cluster
  Evidence for the pathway: by sequence model
Step 6 of 6: 4-hydroxy-3-methylbut-2-enyl diphosphate reductase, gene ispH (ABO_0462), UniProt Q0VSD8, EC 1.17.7.4
  isopentenyl diphosphate + 2 oxidized [2Fe-2S]-[ferredoxin] + H2O = (2E)-4-hydroxy-3-methylbut-2-enyl diphosphate + 2 reduced [2Fe-2S]-[ferredoxin] + 2 H(+) [RHEA:24488]
  dimethylallyl diphosphate + 2 oxidized [2Fe-2S]-[ferredoxin] + H2O = (2E)-4-hydroxy-3-methylbut-2-enyl diphosphate + 2 reduced [2Fe-2S]-[ferredoxin] + 2 H(+) [RHEA:24825]
  Cofactors: [4Fe-4S] cluster
  Evidence for the pathway: by sequence model
